Organism: Homo sapiens

Regulation collected from pathway and interaction resources:
- Signalling regulators without a cited paper, each activates [this gene product]: GSS, PRNP [KEGG]
- AR (Androgen receptor) regulates transcription of [this gene product] [HTRIdb; PMID 20610535]
- HSF1 (Heat shock factor protein 1) induces transcription of [this gene product] [TRRUST, DoRothEA confidence D; PMID 22669480]
- SRF (Serum response factor) induces transcription of [this gene product] [ExTRI, NTNU.Curated; PMID 19173292]
- Binding partners, no direction known: EPC1 [InnateDB, Lit-BM-17; PMID 17192267]

Intercellular roles and location: intracellular

Target: HOPX
Identifier: Q9BPY8
Protein name: Homeodomain-only protein